Regulated entity: TOB1
Type: protein
Organism: Homo sapiens
Identifier: P50616
Protein name: Protein Tob1

Curated causal relations that act on it:
- ERK1/2 (protein family: MAPK3, MAPK1) down-regulates TOB1 by phosphorylation.
  Evidence (PMID 12050114; Homo sapiens; inferred from 70% family members): Tob is rapidly phosphorylated at Ser 152, Ser 154, and Ser 164 by Erk1 and Erk2 upon growth-factor stimulation.
- Gbeta (protein family: GNB5, GNB3, GNB1, GNB2, GNB4) down-regulates TOB1 by phosphorylation.
  Evidence (PMID 12050114; Homo sapiens; inferred from 70% family members): Tob is rapidly phosphorylated at Ser 152, Ser 154, and Ser 164 by Erk1 and Erk2 upon growth-factor stimulation.
- MAPK1 (Mitogen-activated protein kinase 1) down-regulates TOB1 by phosphorylation at Ser152 (PASSVSSsPSPPFGH), Ser154 (SSVSSSPsPPFGHSA), Ser164 (FGHSAAVsPTFMPRS).
  Evidence (PMID 12050114; Homo sapiens): Tob is rapidly phosphorylated at ser 152, ser 154, and ser 164 by erk1 and erk2 upon growth-factor stimulation.
- MAPK3 (Mitogen-activated protein kinase 3) down-regulates TOB1 by phosphorylation at Ser154 (SSVSSSPsPPFGHSA), Ser152 (PASSVSSsPSPPFGH), Ser164 (FGHSAAVsPTFMPRS).
  Evidence (PMID 12151396; Homo sapiens, T-lymphocyte): Biochemical analyses have then shown that erk mapk (erk2) and jnk/sapk (jnk2) bind to and phosphorylate tob in vitro. Erk catalyzes the phosphorylation more efficiently than jnk
  Evidence (PMID 12050114; Homo sapiens): Tob is rapidly phosphorylated at Ser 152, Ser 154, and Ser 164 by Erk1 and Erk2 upon growth-factor stimulation.
  Evidence (PMID 12050114; Homo sapiens): Biochemical analyses have then shown that erk mapk (erk2) and jnk/sapk (jnk2) bind to and phosphorylate tob in vitro. Erk catalyzes the phosphorylation more efficiently than jnk
- MAPK9 (Mitogen-activated protein kinase 9) down-regulates TOB1 by phosphorylation at Ser164 (FGHSAAVsPTFMPRS), Ser154 (SSVSSSPsPPFGHSA), Ser152 (PASSVSSsPSPPFGH).
  Evidence (PMID 12151396; Homo sapiens, T-lymphocyte): Biochemical analyses have then shown that erk mapk (erk2) and jnk/sapk (jnk2) bind to and phosphorylate tob in vitro.
  Evidence (PMID 12050114; Homo sapiens): Biochemical analyses have then shown that erk mapk (erk2) and jnk/sapk (jnk2) bind to and phosphorylate tob in vitro.